Organism: Homo sapiens

Ligands in cell-cell communication lists:
1. [this receptor] (Protocadherin beta-2): listed by CellChatDB v2, ConnectomeDB2025; PCDH signalling; cell-cell contact; inferred from the human pair; PMID 35253643, 32694982, 25171406

Receptor: PCDHB2
Protein name: Protocadherin beta-2